# RAF1-BRAF complex, RAS stimulated

Organism: Homo sapiens

## Subunits
Serine/threonine-protein kinase B-raf (BRAF, UniProt P15056), EC 2.7.11.1. Involved in the transduction of mitogenic signals from the cell membrane to the nucleus. May play a role in the postsynaptic responses of hippocampal neuron
RAF proto-oncogene serine/threonine-protein kinase (RAF1, UniProt P04049), EC 2.7.11.1. Involved in the transduction of mitogenic signals from the cell membrane to the nucleus. Part of the Ras-dependent signaling pathway from receptors to the nucleus. Protects cells from apoptosis mediated by STK3